HU 308
Rattus norvegicus, Comparative Toxicogenomics Database, MeSH C402416

Interactions in context:
- HU 308 promotes the reaction [[Blood Glucose deficiency co-treated with Oxygen deficiency] results in increased expression of ARG1 mRNA] (PMID 29560022)
- HU 308 inhibits the reaction [[Blood Glucose deficiency co-treated with Oxygen deficiency] results in increased expression of CD68 protein] (PMID 29560022)
- HU 308 promotes the reaction [[Blood Glucose deficiency co-treated with Oxygen deficiency] results in increased expression of CHI3L3 mRNA] (PMID 29560022)
- HU 308 promotes the reaction [[Blood Glucose deficiency co-treated with Oxygen deficiency] results in increased expression of CNR2 mRNA] (PMID 29560022)
- HU 308 promotes the reaction [[Blood Glucose deficiency co-treated with Oxygen deficiency] results in increased expression of CNR2 protein] (PMID 29560022)
- HU 308 promotes the reaction [[Blood Glucose deficiency co-treated with Oxygen deficiency] results in increased expression of IL10 mRNA] (PMID 29560022)
- HU 308 inhibits the reaction [[Blood Glucose deficiency co-treated with Oxygen deficiency] results in increased expression of IL1B mRNA] (PMID 29560022)
- HU 308 inhibits the reaction [[Blood Glucose deficiency co-treated with Oxygen deficiency] results in increased expression of IL6 mRNA] (PMID 29560022)
- HU 308 promotes the reaction [[Blood Glucose deficiency co-treated with Oxygen deficiency] results in increased expression of MRC1 protein] (PMID 29560022)
- HU 308 inhibits the reaction [[Blood Glucose deficiency co-treated with Oxygen deficiency] results in increased phosphorylation of MTOR protein] (PMID 29560022)
- HU 308 inhibits the reaction [[Blood Glucose deficiency co-treated with Oxygen deficiency] results in increased phosphorylation of NFKBIA protein] (PMID 29560022)
- HU 308 inhibits the reaction [[Blood Glucose deficiency co-treated with Oxygen deficiency] results in increased expression of NOS2 protein] (PMID 29560022)
- HU 308 promotes the reaction [[Blood Glucose deficiency co-treated with Oxygen deficiency] results in increased phosphorylation of PIK3R1 protein] (PMID 29560022)
- HU 308 promotes the reaction [[Blood Glucose deficiency co-treated with Oxygen deficiency] results in increased expression of TGFB1 mRNA] (PMID 29560022)
- HU 308 inhibits the reaction [[Blood Glucose deficiency co-treated with Oxygen deficiency] results in increased expression of TNF mRNA] (PMID 29560022)

Effects on cell and tissue processes:
- HU 308 promotes the reaction [[Blood Glucose deficiency co-treated with Oxygen deficiency] results in increased activation of protein kinase B activity], in Hippocampus (PMID 29560022)
- HU 308 inhibits the reaction [[Blood Glucose deficiency co-treated with Oxygen deficiency] results in increased positive regulation of microglial cell activation], in Hippocampus (PMID 29560022)
- HU 308 inhibits the reaction [[[Blood Glucose deficiency co-treated with Oxygen deficiency] results in increased positive regulation of microglial cell activation] which results in increased expression of AIF1 protein], in Hippocampus (PMID 29560022)
- HU 308 inhibits the reaction [[Blood Glucose deficiency co-treated with Oxygen deficiency] results in increased positive regulation of neuron death], in CA1 Region, Hippocampal (PMID 29560022)
- HU 308 inhibits the reaction [[Blood Glucose deficiency co-treated with Oxygen deficiency] results in increased positive regulation of neuron death], in Entorhinal Cortex (PMID 29560022)
- HU 308 inhibits the reaction [[Blood Glucose deficiency co-treated with Oxygen deficiency] results in increased positive regulation of nitric oxide biosynthetic process], in Hippocampus (PMID 29560022)
- HU 308 inhibits the reaction [[Blood Glucose deficiency co-treated with Oxygen deficiency] results in increased positive regulation of protein localization to nucleus], in Hippocampus (PMID 29560022)
- HU 308 inhibits the reaction [[[Blood Glucose deficiency co-treated with Oxygen deficiency] results in increased positive regulation of protein localization to nucleus] which affects the localization of RELA protein], in Hippocampus (PMID 29560022)
- HU 308 affects the reaction [[Blood Glucose deficiency co-treated with Oxygen deficiency] results in increased regulation of microglia differentiation], in CA1 Region, Hippocampal (PMID 29560022)
